2-Benzazine (cpd03764) in ModelSEED biochemistry

formula C9H7N, charge 0, mass 129.0; SMILES c1ccc2cnccc2c1; InChIKey AWJUIBRHMBBTKR-UHFFFAOYSA-N

Synonyms: Benzo[c]pyridine; ISOQUINOLINE; Isochinolin; Isoquinoline; isoquinoline

KEGG C06323; MetaCyc ISOQUINOLINE; ChEBI 16092

Consumed in:
- H2O + 2-Benzazine + A <=> 1(2H)-Isoquinolinone + AH2 (rxn06866, EC 1.3.99.16)
- H2O + 2-Benzazine + Acceptor <=> 1(2H)-Isoquinolinone + Donor-H2 (rxn17232, EC 1.3.99.16)
- H2O + 2-Benzazine + Sulfur-Acceptors <=> 2 H+ + 1(2H)-Isoquinolinone + Donor-H2 (rxn48691)